A biochemical reaction

Equation
(R)-2-Hydroxyglutarate + Acceptor <=> 2-Oxoglutarate + Reduced acceptor

Compounds
* 2-Oxoglutarate (C00026, C5H6O5)
* Acceptor (C00028)
* Reduced acceptor (C00030)
* (R)-2-Hydroxyglutarate (C01087, C5H8O5)

Substrate-product pairs
* 2-Oxoglutarate / (R)-2-Hydroxyglutarate (RC00031)

This reaction is (R)-2-hydroxyglutarate:acceptor 2-oxidoreductase.
KEGG reaction R10575

Enzymes
* D-2-hydroxyglutarate dehydrogenase (EC 1.1.99.39)

Cross-references
* RHEA: 38298
